A lipid-related gene of Homo sapiens (LIPID MAPS Proteome Database).

EC Number: 2.7.8.2
Catalytic Activity: CDP-choline + 1,2-diacyl-sn-glycerol = CMP + a phosphatidylcholine.
Cofactor: Name=Mg(2+); Xref=ChEBI
Function: Catalyzes phosphatidylcholine biosynthesis from CDP- choline. It thereby plays a central role in the formation and maintenance of vesicular membranes.
Pathway: Phospholipid metabolism; phosphatidylcholine biosynthesis; phosphatidylcholine from phosphocholine: step 2/2.
Similarity: Belongs to the CDP-alcohol phosphatidyltransferase class-I family.
Subcellular Location: Golgi apparatus membrane ; Multi-pass membrane protein .
Tissue Specificity: Highly expressed in testis, colon, small intestine, heart, prostate and spleen. Also detected in kidney, skeletal muscle, pancreas, leukocytes, ovary and thymus. Weakly expressed in the brain, placenta and lung. Overexpressed in cancerous breast epithelial cell lines.
KEGG pathways: Ether lipid metabolism; Glycerophospholipid metabolism
Reactome pathways: Synthesis of PC
GO function: diacylglycerol binding (NAS); diacylglycerol cholinephosphotransferase activity (IDA); metal ion binding (IEA)
GO process: CDP-choline pathway (NAS); glycerophospholipid biosynthetic process (TAS); lipid metabolic process (TAS); phosphatidylcholine biosynthetic process (IDA); phospholipid metabolic process (TAS); platelet activating factor biosynthetic process (IDA); regulation of cell growth (NAS); small molecule metabolic process (TAS)
GO component: Golgi membrane (TAS); integral component of membrane (IEA); intracellular membrane-bounded organelle (NAS); membrane (NAS)
Domains: CDP-alcohol phosphatidyltransferase; Choline/ethanolamine phosphotransferase

This is CHPT1, choline phosphotransferase 1 (Homo sapiens).